MNXR187138: reaction in the MetaNetX namespace

Reaction: taurohyocholate (MNXM1094293) + Flavin (MNXM729101) + H2O (WATER) = Reduced flavin (MNXM728242) + taurochenodeoxycholate (MNXM731821) + O2 (MNXM735438)
Not balanced or not checked.

The same reaction in each source database:
- ModelSEED rxn46887: O2 + Taurochenodeoxycholate + Reduced flavin = H2O + H+ + Taurohyocholate + Flavin
